# The Glycan Glucosyl Transferase (OpgH) Family (TC 4.D.3)

Transporter Classification Database family. Class 4: Group Translocators; subclass 4.D: Polysaccharide Synthase/Exporters. Superfamily: Glycosyl Transferase/Transporter (GTT) Superfamily. 15 transport systems.

4.D.3.1.1  The glycan biosynthetic glucosyl transferase, OpgH (MdoH) of 847 aas and 6 - 9 TMSs.
  Example: OpgH of E. coli [Proteobacteria]
  Substrates: D-glucosyl group
  Protein: mdoH (P62517) - Glucans biosynthesis glucosyltransferase H - Escherichia coli (strain K12) - 6 TMS - Cell inner membrane / Multi-pass membrane protein

4.D.3.1.2  Cellulose synthase of 516 aas and 6 - 8 TMSs.
  Example: Cellulose synthase of Methanoculleus bourgensis (Methanogenium bourgense) [Euryarchaea]
  Substrates: (1->4)-beta-D-glucan
  Protein: I7KBV6 - Cellulose synthase (UDP-forming) - Methanoculleus bourgensis (strain ATCC 43281 / DSM 3045 / OCM 15 / MS2) - 7 TMS

4.D.3.1.3  Glycosyl transferase group 2 family of 523 aas and 7 TMSs.
  Example: Glycosyl transferase of Mycoplasma bovis [Tenericutes]
  Substrates: glycosyl group
  Protein: E4PZP4 - Glycosyltransferase, group 2 family - Mycoplasma bovis (strain ATCC 25523 / PG45) - 7 TMS

4.D.3.1.4  Trimeric cellulose synthase coomplex for primary cell wall synthesis, CESA1, 3 and 6 (Watanabe et al. 2015). CESA1 is of 1084 aas and 8 TMSs while other CESA subunits are of similar size. All three are catalytic subunit of the cellulose synthase complex. Required for beta-1,4-glucan microfibril crystallization, a major mechanism of primary cell wall formation. Required during embryogenesis for cell elongation, orientation of cell expansion and complex cell wall formation (Bashline et al. 2014). determined the structure of a poplar cellulose synthase CesA homotrimer that suggests a molecular basis for cellulose microfibril formation. This complex, stabilized by cytosolic plant-conserved regions and helical exchange within the transmembrane segments, forms three channels occupied by nascent cellulose polymers. Secretion steers the polymers toward a common exit point, which could facilitate protofibril formation. CesA's N-terminal domains assemble into a cytosolic stalk that interacts with a microtubule-tethering protein and may thus be involved in CesA localization.
  Example: Cellulose synthase complex of Arabidopsis thaliana (Mouse-ear cress) [Plants]
  Substrates: (1->4)-beta-D-glucan
  Proteins: CESA1 (O48946) - Cellulose synthase A catalytic subunit 1 - Arabidopsis thaliana (Mouse-ear cress) - 8 TMS - Cell membrane / Multi-pass membrane protein; CESA3 (Q941L0) - Cellulose synthase A catalytic subunit 3 - Arabidopsis thaliana (Mouse-ear cress) - 8 TMS; CESA6 (Q94JQ6) - Cellulose synthase A catalytic subunit 6 - Arabidopsis thaliana (Mouse-ear cress) - 8 TMS - Cell membrane / Multi-pass membrane protein

4.D.3.1.5  Cellulose synthase and transporter, BcsA, which functions with BcsB (periplasmic protein with an N-terminal TMS) and BcsC (an 18 β-stranded outer membrane porin). The x-ray structure of the BcsA-B complex has been determined at 3.5 Å resolution (Morgan et al. 2013). Cellulose is synthesized and secreted by the membrane-integrated cellulose synthase. Substrate- and product-bound structures of BcsA provided the basis for substrate recognition and demonstrated the stepwise elongation of cellulose. Structural snapshots showed that BcsA translocates cellulose via a ratcheting mechanism involving a 'finger helix' that contacts the polymer's terminal glucose. Cooperating with BcsA's gating loop, the finger helix moves 'up' and 'down' in response to substrate binding and polymer elongation, respectively, thereby pushing the elongated polymer into BcsA's transmembrane channel. This mechanism was validated by tethering BcsA's finger helix, which inhibits polymer translocation but not elongation (Morgan et al. 2016).
  Example: BcsA of Rhodobacter spheroides
  Substrates: (1->4)-beta-D-glucan
  Protein: bcsA (Q3J125) - Putative cellulose synthase - Rhodobacter sphaeroides (strain ATCC 17023 / 2.4.1 / NCIB 8253 / DSM 158) - 8 TMS
  Structures: 4HG6, 4P00, 4P02, 5EIY, 5EJ1, 5EJZ

4.D.3.1.6  Core cellulose synthase complex, BcsA/BcsB (Morgan et al. 2013; Omadjela et al. 2013). BcsA (YhjO) is an 10 - 12 TMS protein with 4 N-terminal TMSs, the glycosyl transferase domain and 4 C-terminal TMSs. It is believed to both synthesize the glycosyl linkages and transport the polysaccharide across the membrane (Römling and Galperin 2015). BcsB (YhjN) is a cellulose synthase regulator, a cyclic diGMP binding protein, with two TMSs at the N- and C-termini and the bulk of the protein in the periplasm. BcsC (TC# 1.B.55.3.1) is the outer membrane porin for the export of cellulose with an N-terminal α-TMS, a large N-terminal hydrophylic domain, and a C-terminal β-barrel domain. Two other proteins, an endoglucanase, BscZ or YhjM, and a diguanylate cyclase, YedQ (TC# 9.B.34.1.4) may play roles in cellulose biosynthesis (Imai et al. 2014). Cellulose is a component of the bacterial extracellular matrix (Zogaj et al. 2001) and plays roles in biofilm formation and cell adhesion (Hu et al. 2015).
  Example: BcsAB of E. coli
  Substrates: (1->4)-beta-D-glucan
  Proteins: bcsA (P37653) - Cellulose synthase catalytic subunit - Escherichia coli (strain K12) - 8 TMS - Cell inner membrane / Multi-pass membrane protein; bcsB (P37652) - Cyclic di-GMP-binding protein - Escherichia coli (strain K12) - 2 TMS; bcsZ (P37651) - Endoglucanase - Escherichia coli (strain K12) - 1 TMS - Secreted
  Structures: 3QXF, 3QXQ

4.D.3.1.7  Cellulose synthase complex for secondary cell wall synthesis including CESA1, 3 and 6, all catalytic subunits (see 4.D.3.1.4) (Watanabe et al. 2015). A homolog (83% identical to Q8LPK5) from Populus tomentosa (Chinese white poplar) (CesA8) alone secretes the nascent polymer through a channel formed by its own transmembrane domain dependent on a lipid bilayer and Mn2+ to form microfibrils in vitro (Purushotham et al. 2016). CesA8, of 1055 aas and 6 - 8 TMSs, makes cellulose from UDP-activated glucose molecules. CesA8 is a membrane-integrated processive glycosyltransferase (Verma et al. 2023). It couples the elongation of the cellulose polymer with its translocation across the plasma membrane. Verma et al. 2023 presented substrate and product-bound cryogenic EM structures of the homotrimeric CesA8 from hybrid aspen (poplar). UDP-glucose binds to a conserved catalytic pocket adjacent to the entrance to a transmembrane channel. The substrate's glucosyl unit is coordinated by conserved residues of the glycosyltransferase domain and amphipathic interface helices. Site-directed mutagenesis of a conserved gating loop capping the active site reveals its critical function for catalytic activity. Molecular dynamics simulations revealed prolonged interactions of the gating loop with the substrate molecule, particularly across its central conserved region. These transient interactions likely facilitate the proper positioning of the substrate molecule for glycosyl transfer and cellulose translocation. Molecular dynamics simulations support persistent gating loop - substrate interactions. The gating loop helps to position the substrate molecule to facilitate cellulose elongation (Verma et al. 2023).
  Example: Cellulose synthase complex of Arabidopsis thaliana
  Substrates: (1->4)-beta-D-glucan
  Proteins: CESA4 (Q84JA6) - Cellulose synthase A catalytic subunit 4 - Arabidopsis thaliana (Mouse-ear cress) - 8 TMS; CESA7 (Q9SWW6) - Cellulose synthase A catalytic subunit 7 - Arabidopsis thaliana (Mouse-ear cress) - 8 TMS - Cell membrane / Multi-pass membrane protein; CESA8 (Q8LPK5) - Cellulose synthase A catalytic subunit 8 - Arabidopsis thaliana (Mouse-ear cress) - 8 TMS - Cell membrane / Multi-pass membrane protein
  Structures: 1WEO

4.D.3.1.8  Cellulose synthase-like protein of 952 aas and about 7 TMSs, 3 (or 4) N-terminal and 6 C-terminal. May catalyze both beta-1,3 and beta-1,4 glycosidic linkages in beta-D-glucan. Essential for (1,3;1,4)-beta-D-glucans synthesis in grasses and cereals (Poaceae). The mixed-linked glucans (which are not present in walls of dicotyledons or most other monocotyledonous plants) are particularly important constituents of the walls of the starchy endosperm and aleurone cells of cereal grains such as oats, wheat, rice and barley. They can account for up to 70% by weight of the wall. A single amino acid within the predicted transmembrane pore domain of CslF6 controls (1-3,1-4)-beta-glucan structure. The membrane pore architecture and the translocation of the growing polysaccharide across the membrane control how the acceptor glucan is coordinated at the active site and thus the proportion of beta1-3 and beta1-4 bonds within the polysaccharide (Jobling 2015). Residues involved in catalyses and flexibility have been identified (Dimitroff et al. 2016). These influence the ratio of 1,3 to 1,4 linkages (Purushotham et al. 2022).
  Example: CslF6 of Oryza sativa subsp. japonica (Rice)
  Substrates: glycosyl group
  Protein: CSLF6 (Q84UP7) - Probable mixed-linked glucan synthase 6 - Oryza sativa subsp. japonica (Rice) - 8 TMS - Golgi apparatus membrane / Multi-pass membrane protein

4.D.3.1.9  Cellulose synthase-like protein D2, CslD2, of 1145 aas and 8 TMSs in at 2 (N-terminal) plus 6 (C-terminal) arrangement.
  Example: CslD2 of Arabidopsis thaliana
  Protein: CSLD2 (Q9LFL0) - Cellulose synthase-like protein D2 - Arabidopsis thaliana (Mouse-ear cress) - 8 TMS - Golgi apparatus membrane / Multi-pass membrane protein

4.D.3.1.10  Putative integral membrane glycosyl transferase, GT, of 451 aas and 4 TMSs.
  Example: GT of Chlamydomonas reinhardtii (Chlamydomonas smithii)
  Substrates: glycosyl group
  Protein: A8HWD0 - Predicted protein - Chlamydomonas reinhardtii - 5 TMS

4.D.3.1.11  Putative polysaccharide synthase and transporter, NdvB, essential for normal biofilm formation (Zhang and Mah 2008).
  Example: NdvB of Pseudomonas aeruginosa
  Substrates: polysaccharide
  Protein: ndvB (Q9I4H4) - NdvB - Pseudomonas aeruginosa (strain ATCC 15692 / PAO1 / 1C / PRS 101 / LMG 12228) - 10 TMS

4.D.3.1.12  Cellulose synthase 2, bcsABII-A of 1518 aas and 10 TMSs.
  Example: bcsABII-A of Komagataeibacter xylinus (Gluconacetobacter xylinus)
  Substrates: (1->4)-beta-D-glucan
  Protein: bcsABII-A (Q9RBJ2) - Putative cellulose synthase 2 - Komagataeibacter xylinus (Gluconacetobacter xylinus) - 11 TMS - Cell inner membrane / Multi-pass membrane protein

4.D.3.1.13  Cellulose synthase catalytic subunit (UDP-forming) of 1550 aas and 10 TMSs.
  Example: Cellulose synthase of Komagataeibacter europaeus
  Substrates: (1->4)-beta-D-glucan
  Protein: WP_019090935 - WP_019090935.1 cellulose synthase catalytic subunit (UDP-forming) - Komagataeibacter europaeus - 10 TMS

4.D.3.1.14  Cellulose synthase, CesA7, of 1042 aas and 8 TMSs in a 2 +3 + 3 TMS arrangement where the first two TMSs are in the first half of the protein while the last 6 are C-terminal. The cryo-EM structure of the homotrimeric CesA7 from Gossypium hirsutum has been reported at 3.5 Å resolution (Zhang et al. 2021). The GhCesA7 homotrimer shows a C3 symmetrical assembly. Each protomer contains seven transmembrane helices (TMSs) which form a channel potentially facilitating the release of newly synthesized glucans. The cytoplasmic glycosyltransferase domain (GT domain) of GhCesA7 protrudes from the membrane, and its catalytic pocket is directed towards the TM pore. The homotrimer GhCesA7 is stabilized by transmembrane helix 7 (TMS 7) and the plant conserved region (PCR) domains. It represents the building block of CSCs and facilitates microfibril formation. This structure provides insight into how eukaryotic cellulose synthase assembles (Zhang et al. 2021).
  Example: Cellulose synthase, CesA7, of Gossypium hirsutum (Upland cotton) (Gossypium mexicanum)
  Substrates: (1->4)-beta-D-glucan
  Protein: L7NUA2 - Cellulose synthase - Gossypium hirsutum (Upland cotton) - 8 TMS - Cell membrane / Multi-pass membrane protein

4.D.3.2.1  Putative glycosyl transferase of 875 aas and 7 TMSs.
  Example: UP of Sclerotinia sclerotiorum [Fungi]
  Protein: A7EIH8 - Putative uncharacterized protein - Sclerotinia sclerotiorum (strain ATCC 18683 / 1980 / Ss-1) (White mold) - 8 TMS